Relations of Homo sapiens SNORA69 in Comparative Toxicogenomics Database, through Pathway Commons

SNORA69 is affected by (-)-epigallocatechin 3-gallate [PMID 22079256]; Arsenic [PMID 25304211]; benzo[a]pyrene [PMID 27901495]; potassium chromate [PMID 22079256]; sunitinib [PMID 31533062].